PPP1R14A: innate immunity interactions
Curated in InnateDB. Organism: Homo sapiens.

- APP interacts with PPP1R14A (physical association). protein array, PMID 21832049
- PPP1R14A physically interacts with PRKCE (physical interaction). pull down, PMID 15003508; enzymatic study, PMID 15003508
- PPP1R14A physically interacts with PRKD1 (physical interaction). pull down, PMID 15003508; enzymatic study, PMID 15003508
- PRKCA physically interacts with PPP1R14A (physical interaction). pull down, PMID 15003508; enzymatic study, PMID 15003508
- PRKCZ physically interacts with PPP1R14A (physical interaction). pull down, PMID 15003508; enzymatic study, PMID 15003508
- Phosphorylation of PPP1R14A by PRKD1 (phosphorylation reaction; PPP1R14A as enzyme target, PRKD1 as enzyme). protein kinase assay, PMID 15003508
- Phosphorylation of PPP1R14A by PRKCE (phosphorylation reaction; PPP1R14A as enzyme target, PRKCE as enzyme). protein kinase assay, PMID 15003508
- Phosphorylation of PPP1R14A by PRKCA (phosphorylation reaction; PPP1R14A as enzyme target, PRKCA as enzyme). protein kinase assay, PMID 15003508
- Phosphorylation of PPP1R14A by PRKCZ (phosphorylation reaction; PPP1R14A as enzyme target, PRKCZ as enzyme). protein kinase assay, PMID 15003508